Regulon: DeoR regulon
Species: Bacillus licheniformis DSM 13
Database: RegPrecise 3
Biological process: Deoxynucleoside utilization
Effector: Deoxyribose-5-phosphate
Regulator family: SorC
Regulator locus tag: BLi04230
Regulog: DeoR - Bacillales
Regulator type: Transcription factor
Regulation mode: repressor
Size: 3 genes in 1 operons
Method: comparative genomics reconstruction; positions are relative to the first gene's start codon

Regulated operons:
- dra-nupC-pdp. Site: TTGAACAAAATTTCAT at -84 (score 6.4). Genes: dra (BLi04229): Deoxyribose-phosphate aldolase (EC 4.1.2.4); nupC (BLi04228): Pyrimidine-nucleoside Na+(H+) cotransporter; pdp (BLi04227): Pyrimidine-nucleoside phosphorylase (EC 2.4.2.2).
